Reactions and enzymes of one metabolic pathway
- mannosyl-oligosaccharide glucosidase (EC 3.2.1.106) [Homo sapiens MOGS; Mus musculus Mogs; Saccharomyces cerevisiae S288C CWH41; Arabidopsis thaliana GCS1]: Glc3Man9GlcNAc2-[protein] + H2O = Glc2Man9GlcNAc2-[protein] + beta-D-glucopyranose
   note: natural substrates, protein
   ids: MetaCyc 3.2.1.106-RXN; BRENDA BR19204
- endoplasmic reticulum Man8GlcNAc2 1,2-alpha-mannosidase (EC 3.2.1.210) [Saccharomyces cerevisiae S288C MNL1]: Man8GlcNAc2-[protein] (isomer 8A1,2,3B1,3) + H2O = Man7GlcNAc2-[protein] (isomer 7A1,2,3B3) + beta-D-mannopyranose
   note: natural substrates, generic, protein
   ids: MetaCyc RXN-18916; BRENDA BR52944,BS448747
- mannosyl-oligosaccharide alpha-1,3-glucosidase (EC 3.2.1.207) [Homo sapiens GANAB; Mus musculus Ganab; Saccharomyces cerevisiae S288C ROT2]: GlcMan9(GlcNAc)2-[protein] + H2O = Man9GlcNAc2-[protein]  (isomer 9A1,2,3B1,2,3) + D-glucopyranose
   note: natural substrates, generic, protein
   ids: MetaCyc RXN-18908
- mannosyl-oligosaccharide 1,2-alpha-mannosidase (EC 3.2.1.113) [Homo sapiens EDEM3, MAN1A1, MAN1A2, MAN1B1, MAN1C1; Mus musculus Edem3, Man1a1, Man1a2, Man1b1; Saccharomyces cerevisiae S288C MNS1; Arabidopsis thaliana MNS1, MNS2, MNS3]: Man7(GlcNAc)2-[protein] (isomer 7A1,2,3B3) + H2O = Man6(GlcNAc)2-[protein] (isomer 6A1,2,3) + D-mannopyranose
   note: natural substrates, generic, protein
   ids: MetaCyc RXN-18917
- mannosyl-oligosaccharide alpha-1,3-glucosidase (EC 3.2.1.207) [Homo sapiens GANAB; Mus musculus Ganab; Saccharomyces cerevisiae S288C ROT2]: Glc2Man9GlcNAc2-[protein] + H2O = GlcMan9GlcNAc2-[protein] + beta-D-glucopyranose
   note: natural substrates, protein
   ids: MetaCyc RXN-18907; BRENDA BR52370
- endoplasmic reticulum Man9GlcNAc2 1,2-alpha-mannosidase (EC 3.2.1.209) [Saccharomyces cerevisiae S288C MNS1; Arabidopsis thaliana MNS1, MNS3]: Man9GlcNAc2-[protein]  (isomer 9A1,2,3B1,2,3) + H2O = Man8(GlcNAc)2-[protein] (isomer 8A1,2,3B1,3) + D-mannopyranose
   note: natural substrates, generic, protein
   ids: MetaCyc RXN-18909
- no enzyme assigned: Man9GlcNAc2-[protein]  (isomer 9A1,2,3B1,2,3) + H2O = Man8(GlcNAc)2-[protein] (isomer 8A1,2,3B1,2) + D-mannopyranose
   note: natural substrates, generic, protein
   ids: MetaCyc RXN-18922
- mannosyl-oligosaccharide 1,2-alpha-mannosidase (EC 3.2.1.113) [Homo sapiens EDEM3, MAN1A1, MAN1A2, MAN1B1, MAN1C1; Mus musculus Edem3, Man1a1, Man1a2, Man1b1; Saccharomyces cerevisiae S288C MNS1; Arabidopsis thaliana MNS1, MNS2, MNS3]: Man9GlcNAc2-[protein]  (isomer 9A1,2,3B1,2,3) + H2O = Man8(GlcNAc)2-[protein] (isomer 8A1,2,3B2,3) + D-mannopyranose
   note: natural substrates, generic, protein
   ids: MetaCyc RXN-18923
- no enzyme assigned: Man6(GlcNAc)2-[protein] (isomer 6A1,2,3) + H2O = Man5(GlcNAc)2-[protein] (isomer 5A1,2) + D-mannopyranose
   note: natural substrates, generic, protein
   ids: MetaCyc RXN-18918
- glycoprotein endo-alpha-1,2-mannosidase (EC 3.2.1.130) [Homo sapiens MANEA; Mus musculus Manea]: GlcMan9GlcNAc2-[protein] + H2O = Man8GlcNAc2-[protein] (isomer 8A1,2,3B1,2) + alpha-D-glucosyl-(1->3)-alpha-D-mannopyranose
   note: natural substrates, generic, protein
   ids: MetaCyc 3.2.1.130-RXN; BRENDA BS447559
- no enzyme assigned: Man8(GlcNAc)2-[protein] (isomer 8A1,2,3B1,3) + H2O = Man7(GlcNAc)2-protein (isomer 7A1,2,3B1) + D-mannopyranose
   note: natural substrates, generic, protein
   ids: MetaCyc RXN-18926
- mannosyl-oligosaccharide 1,2-alpha-mannosidase (EC 3.2.1.113) [Homo sapiens EDEM3, MAN1A1, MAN1A2, MAN1B1, MAN1C1; Mus musculus Edem3, Man1a1, Man1a2, Man1b1; Saccharomyces cerevisiae S288C MNS1; Arabidopsis thaliana MNS1, MNS2, MNS3]: Man8(GlcNAc)2-[protein] (isomer 8A1,2,3B1,2) + H2O = Man7(GlcNAc)2-[protein] (isomer 7A1,2B1,2) + D-mannopyranose
   note: natural substrates, generic, protein
   ids: MetaCyc RXN-18930
- mannosyl-oligosaccharide 1,2-alpha-mannosidase (EC 3.2.1.113) [Homo sapiens EDEM3, MAN1A1, MAN1A2, MAN1B1, MAN1C1; Mus musculus Edem3, Man1a1, Man1a2, Man1b1; Saccharomyces cerevisiae S288C MNS1; Arabidopsis thaliana MNS1, MNS2, MNS3]: Man8(GlcNAc)2-[protein] (isomer 8A1,2,3B2,3) + H2O = Man7GlcNAc2-[protein] (isomer 7A1,2,3B2) + D-mannopyranose
   note: natural substrates, generic, protein
   ids: MetaCyc RXN-18924
- mannosyl-oligosaccharide 1,2-alpha-mannosidase (EC 3.2.1.113) [Homo sapiens EDEM3, MAN1A1, MAN1A2, MAN1B1, MAN1C1; Mus musculus Edem3, Man1a1, Man1a2, Man1b1; Saccharomyces cerevisiae S288C MNS1; Arabidopsis thaliana MNS1, MNS2, MNS3]; no enzyme assigned: Man8GlcNAc2-[protein] (isomer 8A1,2,3B1,2) + H2O = Man7GlcNAc2-[protein] (isomer 7A1,2,3B2) + beta-D-mannopyranose
   note: natural substrates, generic, protein
   ids: MetaCyc RXN-18919; BRENDA BR52937
- mannosyl-oligosaccharide 1,2-alpha-mannosidase (EC 3.2.1.113) [Homo sapiens EDEM3, MAN1A1, MAN1A2, MAN1B1, MAN1C1; Mus musculus Edem3, Man1a1, Man1a2, Man1b1; Saccharomyces cerevisiae S288C MNS1; Arabidopsis thaliana MNS1, MNS2, MNS3]: Man7(GlcNAc)2-protein (isomer 7A1,2,3B1) + H2O = Man6(GlcNAc)2-[protein] (isomer 6A1,2B1) + D-mannopyranose
   note: natural substrates, generic, protein
   ids: MetaCyc RXN-18927
- no enzyme assigned: Man7(GlcNAc)2-protein (isomer 7A1,2,3B1) + H2O = Man6(GlcNAc)2-[protein] (isomer 6A1,2,3) + D-mannopyranose
   note: natural substrates, generic, protein
   ids: MetaCyc RXN-18929
- mannosyl-oligosaccharide 1,2-alpha-mannosidase (EC 3.2.1.113) [Homo sapiens EDEM3, MAN1A1, MAN1A2, MAN1B1, MAN1C1; Mus musculus Edem3, Man1a1, Man1a2, Man1b1; Saccharomyces cerevisiae S288C MNS1; Arabidopsis thaliana MNS1, MNS2, MNS3]: Man7(GlcNAc)2-[protein] (isomer 7A1,2B1,2) + H2O = Man6(GlcNAc)2-[protein] (isomer 6A1,2B2) + D-mannopyranose
   note: natural substrates, generic, protein
   ids: MetaCyc RXN-18931
- no enzyme assigned; mannosyl-oligosaccharide 1,2-alpha-mannosidase (EC 3.2.1.113) [Homo sapiens EDEM3, MAN1A1, MAN1A2, MAN1B1, MAN1C1; Mus musculus Edem3, Man1a1, Man1a2, Man1b1; Saccharomyces cerevisiae S288C MNS1; Arabidopsis thaliana MNS1, MNS2, MNS3]: Man7GlcNAc2-[protein] (isomer 7A1,2,3B2) + H2O = Man6GlcNAc2-[protein] (isomer 6A1,2B2) + beta-D-mannopyranose
   note: natural substrates, generic, protein
   ids: MetaCyc RXN-18920; BRENDA BR52938
- mannosyl-oligosaccharide 1,2-alpha-mannosidase (EC 3.2.1.113) [Homo sapiens EDEM3, MAN1A1, MAN1A2, MAN1B1, MAN1C1; Mus musculus Edem3, Man1a1, Man1a2, Man1b1; Saccharomyces cerevisiae S288C MNS1; Arabidopsis thaliana MNS1, MNS2, MNS3]: Man6(GlcNAc)2-[protein] (isomer 6A1,2B1) + H2O = Man5(GlcNAc)2-[protein] (isomer 5A1,2) + D-mannopyranose
   note: natural substrates, generic, protein
   ids: MetaCyc RXN-18928
- no enzyme assigned: Man6(GlcNAc)2-[protein] (isomer 6A1,2B2) + H2O = Man5(GlcNAc)2-[protein] (isomer 5A1,2) + D-mannopyranose
   note: natural substrates, generic, protein
   ids: MetaCyc RXN-18921
Gene names in square brackets are Swiss-Prot proteins with that EC number.

Pathway: protein N-glycosylation processing phase (plants and animals) (MetaCyc pathway; reactions matched in BKMS-react)